RHEA:87307: GMP + ATP = 6-(adenylyl)-5'-guanylate + diphosphate

Left side:
- GMP [guanosine 5'-monophosphate(2−)]: CHEBI:58115; formula C10H12N5O8P, charge -2; SMILES Nc1nc2c(ncn2[C@@H]2O[C@H](COP(=O)([O-])[O-])[C@@H](O)[C@H]2O)c(=O)[nH]1
- ATP [ATP(4−)]: CHEBI:30616; formula C10H12N5O13P3, charge -4; SMILES Nc1ncnc2c1ncn2[C@@H]1O[C@H](COP(=O)([O-])OP(=O)([O-])OP(=O)([O-])[O-])[C@@H](O)[C@H]1O
Right side:
- 6-(adenylyl)-5'-guanylate [6-(adenylyl)-5'-guanylate(3-)]: CHEBI:747621; formula C20H23N10O14P2, charge -3
- diphosphate [diphosphate(3−)]: CHEBI:33019; formula HO7P2, charge -3; SMILES O=P([O-])([O-])OP(=O)([O-])O
Status: approved, chemically balanced.
Cross-references: MetaCyc RXN-25879
Comment: RHEA:87307 part of RHEA:87323

Literature: PMID:29947149, PMID:24038828, PMID:38747847
